lipoate biosynthesis and incorporation III (Bacillus)

Source: MetaCyc pathway diagram

Identifier: PWY-6987

Processes:
1. a [lipoyl-carrier protein]-L-lysine + a [glycine-cleavage complex H protein] N6-octanoyl-L-lysine => lysine within gcv protein H + a [lipoyl-carrier protein] N6-octanoyl-L-lysine
   catalysed by: LipL
2. lysine within gcv protein H + an octanoyl-[acp] => H+ + a [glycine-cleavage complex H protein] N6-octanoyl-L-lysine + acyl-carrier protein
   catalysed by: YLR239C; LipM
3. a [lipoyl-carrier protein] N6-octanoyl-L-lysine + an [Fe-S] cluster scaffold protein carrying a [4Fe-4S]+2 cluster + 6 H+ + 2 SAM + 6 a reduced ferredoxin [iron-sulfur] cluster => 2 met + 6 an oxidized ferredoxin [iron-sulfur] cluster + 4 Fe2+ + a [lipoyl-carrier protein] N6-dihydrolipoyl-L-lysine + 2 5'-deoxyadenosine + an [Fe-S] cluster scaffold protein + 2 sulfide(2-)
   catalysed by: LipA; YOR196C
